Category: Dejerine-Lichtheim Phenomenon
Organism: Homo sapiens
Source: DisGeNet, disease

Members (2):
1. L1CAM, PLAT